EC 2.4.1.15: alpha,alpha-trehalose-phosphate synthase (UDP-forming)

Reaction catalysed:
- D-glucose 6-phosphate + UDP-alpha-D-glucose = alpha,alpha-trehalose 6-phosphate + UDP + H(+)
Other names: transglucosylase; trehalose 6-phosphate synthase; trehalose 6-phosphate synthetase; trehalose phosphate synthase; trehalose phosphate synthetase; trehalosephosphate-UDP glucosyltransferase; UDP-glucose--glucose-phosphate glucosyltransferase
Comments:
- See also EC 2.4.1.36.
Class: Transferases (EC 2.-.-.-) > Glycosyltransferases (EC 2.4.-.-) > Hexosyltransferases (EC 2.4.1.-)
Rhea reactions: D-glucose 6-phosphate + UDP-alpha-D-glucose = alpha,alpha-trehalose 6-phosphate + UDP + H(+) (RHEA:18889)
Cofactors recorded on its proteins: Mg(2+) (1)
Pathways recorded on its proteins:
- Glycan biosynthesis; trehalose biosynthesis (44)
- Carbohydrate biosynthesis (13)

Swiss-Prot proteins (78 in 61 organisms):
- Aphelenchoides avenae (Mycophagous nematode worm) (Aphelenchus avenae): tps-1 (Q5K2C4), tps-2 (Q5K2C1)
- Arabidopsis thaliana (Mouse-ear cress): TPS10 (O80738), TPS11 (Q9ZV48), TPS1 (Q9SYM4), TPS2 (Q9FZ57), TPS3 (Q9SHG0), TPS4 (Q9T079), TPS5 (O23617), TPS6 (Q94AH8), TPS7 (Q9LMI0), TPS8 (Q0WUI9), TPS9 (Q9LRA7)
- Aspergillus fumigatus (strain ATCC MYA-4609 / CBS 101355 / FGSC A1100 / Af293) (Neosartorya fumigata): tpsA (Q4WLM9), tpsB (Q4WHW0)
- Aspergillus nidulans (strain FGSC A4 / ATCC 38163 / CBS 112.46 / NRRL 194 / M139) (Emericella nidulans): tpsA (O59921)
- Aspergillus niger: tpsA (Q00075), tpsB (Q00217)
- Botrytis cinerea (strain B05.10) (Noble rot fungus) (Botryotinia fuckeliana): TPS1 (A0A384JAD8)
- Caenorhabditis briggsae: tps-1 (A8WRG3)
- Caenorhabditis elegans: tps-1 (Q7YZT6), tps-2 (O45380)
- Candida albicans (strain SC5314 / ATCC MYA-2876) (Yeast): TPS1 (Q92410)
- Citrobacter koseri (strain ATCC BAA-895 / CDC 4225-83 / SGSC4696): otsA (A8AFD4)
- Cronobacter sakazakii (strain ATCC BAA-894) (Enterobacter sakazakii): otsA (A7MEE9)
- Dictyostelium discoideum (Social amoeba): tpsA (Q54K57), tpsB (Q54NU9)
- Encephalitozoon cuniculi (strain GB-M1) (Microsporidian parasite): TPS1 (Q8SSL2)
- Enterobacter sp. (strain 638): otsA (A4WBR1)
- Escherichia coli (strain ATCC 8739 / DSM 1576 / NBRC 3972 / NCIMB 8545 / WDCM 00012 / Crooks): otsA (B1J0J4)
- Escherichia coli (strain K12 / DH10B): otsA (B1X658)
- Escherichia coli (strain K12): otsA (P31677)
- Escherichia coli (strain SMS-3-5 / SECEC): otsA (B1LQW0)
- Escherichia coli (strain UTI89 / UPEC): otsA (Q1RAP1)
- Escherichia coli O139:H28 (strain E24377A / ETEC): otsA (A7ZN22)
- Escherichia coli O157:H7: otsA (Q8XCE7)
- Escherichia coli O1:K1 / APEC: otsA (A1AC53)
- Escherichia coli O6:H1 (strain CFT073 / ATCC 700928 / UPEC): otsA (Q8FGN6)
- Escherichia coli O6:K15:H31 (strain 536 / UPEC): otsA (Q0TGU0)
- Escherichia coli O9:H4 (strain HS): otsA (A8A1A0)
- Klebsiella pneumoniae subsp. pneumoniae (strain ATCC 700721 / MGH 78578): otsA (A6TB47)
- Kluyveromyces lactis (strain ATCC 8585 / CBS 2359 / DSM 70799 / NBRC 1267 / NRRL Y-1140 / WM37) (Yeast) (Candida sphaerica): TPS1 (Q07158)
- Mycobacterium avium (strain 104): otsA (A0QAK7)
- Mycobacterium bovis (strain ATCC BAA-935 / AF2122/97): otsA (Q7TWE1)
- Mycobacterium bovis (strain BCG / Pasteur 1173P2): otsA (A1KPH5)
- Mycobacterium leprae (strain TN): otsA (Q50167)
- Mycobacterium marinum (strain ATCC BAA-535 / M): otsA (B2HHY2)
- Mycobacterium sp. (strain JLS): otsA (A3Q6H9)
- Mycobacterium sp. (strain KMS): otsA (A1UM30)
- Mycobacterium sp. (strain MCS): otsA (Q1B321)
- Mycobacterium tuberculosis (strain ATCC 25177 / H37Ra): otsA (A5U8G5)
- Mycobacterium tuberculosis (strain ATCC 25618 / H37Rv): otsA (P9WN11)
- Mycobacterium tuberculosis (strain CDC 1551 / Oshkosh): otsA (P9WN10)
- Mycobacterium ulcerans (strain Agy99): otsA (A0PUT6)
- Mycolicibacterium gilvum (strain PYR-GCK) (Mycobacterium gilvum (strain PYR-GCK)): otsA (A4T7Q6)
- Mycolicibacterium paratuberculosis (strain ATCC BAA-968 / K-10) (Mycobacterium paratuberculosis): otsA (Q743L8)
- Mycolicibacterium smegmatis (strain ATCC 700084 / mc(2)155) (Mycobacterium smegmatis): otsA (A0R4M9)
- Mycolicibacterium vanbaalenii (strain DSM 7251 / JCM 13017 / BCRC 16820 / KCTC 9966 / NRRL B-24157 / PYR-1) (Mycobacterium vanbaalenii): otsA (A1TFL3)
- Pichia angusta (Yeast) (Hansenula polymorpha): TPS1 (O94213)
- Pseudomonas savastanoi (Pseudomonas syringae pv. savastanoi): otsA (Q6JTB2)
- Saccharomyces cerevisiae (strain ATCC 204508 / S288c) (Baker's yeast): TPS1 (Q00764)
- Salmonella arizonae (strain ATCC BAA-731 / CDC346-86 / RSK2980): otsA (A9MMQ2)
- Salmonella choleraesuis (strain SC-B67): otsA (Q57N70)
- Salmonella paratyphi A (strain ATCC 9150 / SARB42): otsA (Q5PMW8)
- Salmonella paratyphi B (strain ATCC BAA-1250 / SPB7): otsA (A9MU86)
- Salmonella typhi: otsA (P0A1Q1)
- Salmonella typhimurium (strain LT2 / SGSC1412 / ATCC 700720): otsA (P0CL06)
- Salmonella typhimurium (strain SL1344): otsA (E1WGG8)
- Schizosaccharomyces pombe (strain 972 / ATCC 24843) (Fission yeast): tps1 (P40387), SPAC2E11.16c (O14081), SPAC22F8.05 (Q9UUI7)
- Shigella dysenteriae serotype 1 (strain Sd197): otsA (Q32H58)
- Shigella sonnei (strain Ss046): otsA (Q3Z2S4)
- Sinorhizobium fredii (strain NBRC 101917 / NGR234): otsA (P55612)
- Sodalis glossinidius (strain morsitans): otsA (Q2NTK9)
- Thermoproteus tenax (strain ATCC 35583 / DSM 2078 / JCM 9277 / NBRC 100435 / Kra 1): tpsp (G4RK44)
- Yarrowia lipolytica (strain CLIB 122 / E 150) (Yeast) (Candida lipolytica): TPS1 (O74932)
- Zygosaccharomyces rouxii (Yeast) (Saccharomyces rouxii): TPS1 (Q96WK6)
